EC 7.6.2.13: ABC-type autoinducer-2 transporter

Reaction catalysed:
- ATP + H2O + (2R,4S)-2-methyl-2,3,3,4-tetrahydroxytetrahydrofuran-[AI-2-binding protein]Side 1 = ADP + phosphate + (2R,4S)-2-methyl-2,3,3,4-tetrahydroxytetrahydrofuranSide 2 + [AI-2-binding protein]Side 1
Other names: autoinducer-2 ABC transporter; autoinducer-2 transporting ATPase; LsrACDB (gene names)
Comments:
- ATP-binding cassette (ABC) type transporter, characterized by the presence of two similar ATP-binding domains/proteins and two integral membrane domains/proteins.
- A bacterial enzyme that interacts with an extracytoplasmic substrate binding protein and mediates the uptake of the signaling molecule (2R,4S)-2-methyl-2,3,3,4-tetrahydoxytetrahydrofuran (also known as autoinducer-2).
Class: Translocases (EC 7.-.-.-) > Catalysing the translocation of other compounds (EC 7.6.-.-) > Linked to the hydrolysis of a nucleoside triphosphate (EC 7.6.2.-)

Swiss-Prot proteins (28 in 28 organisms):
- Enterobacter sp. (strain 638): lsrA (A4WER4)
- Escherichia coli (strain ATCC 8739 / DSM 1576 / NBRC 3972 / NCIMB 8545 / WDCM 00012 / Crooks): lsrA (B1IRU7)
- Escherichia coli (strain K12 / DH10B): lsrA (B1XEA1)
- Escherichia coli (strain K12): lsrA (P77257)
- Escherichia coli (strain SMS-3-5 / SECEC): lsrA (B1LFA2)
- Escherichia coli O157:H7: lsrA (Q8XAY7)
- Escherichia coli O9:H4 (strain HS): lsrA (A8A066)
- Klebsiella pneumoniae subsp. pneumoniae (strain ATCC 700721 / MGH 78578): lsrA (A6TEB8)
- Photorhabdus laumondii subsp. laumondii (strain DSM 15139 / CIP 105565 / TT01) (Photorhabdus luminescens subsp. laumondii): lsrA (Q7N2D9)
- Photorhabdus luminescens (Xenorhabdus luminescens): lsrA (Q2PBM0)
- Photorhabdus temperata: lsrA (Q2PBM3)
- Salmonella choleraesuis (strain SC-B67): lsrA (P0C886)
- Salmonella paratyphi A (strain ATCC 9150 / SARB42): lsrA (Q5PJE7)
- Salmonella paratyphi B (strain ATCC BAA-1250 / SPB7): lsrA (A9MZG1)
- Salmonella typhi: lsrA (Q8Z2X5)
- Salmonella typhimurium (strain LT2 / SGSC1412 / ATCC 700720): lsrA (Q8ZKQ4)
- Shigella flexneri: lsrA (Q83L12)
- Shigella flexneri serotype 5b (strain 8401): lsrA (Q0T4L9)
- Yersinia enterocolitica serotype O:8 / biotype 1B (strain NCTC 13174 / 8081): lsrA (A1JJ55)
- Yersinia pestis: lsrA (Q0WJP9)
- Yersinia pestis (strain Pestoides F): lsrA (A4TQL5)
- Yersinia pestis bv. Antiqua (strain Angola): lsrA (A9R074)
- Yersinia pestis bv. Antiqua (strain Antiqua): lsrA (Q1C138)
- Yersinia pestis bv. Antiqua (strain Nepal516): lsrA (Q1CN15)
- Yersinia pseudotuberculosis serotype I (strain IP32953): lsrA (Q66EY9)
- Yersinia pseudotuberculosis serotype IB (strain PB1/+): lsrA (B2K3G1)
- Yersinia pseudotuberculosis serotype O:1b (strain IP 31758): lsrA (A7FMJ7)
- Yersinia pseudotuberculosis serotype O:3 (strain YPIII): lsrA (B1JLQ0)
